SLC11A1: pathway-derived functional interactions
Reactome functional interaction network. Organism: Homo sapiens.

- SLC11A1 is acted on by [expression control] NFKB1, TFAP2A.